EC 2.5.1.133: bacteriochlorophyll a synthase

Reaction catalysed:
- bacteriochlorophyllide a + (2E,6E,10E)-geranylgeranyl diphosphate + H(+) = geranylgeranyl-bacteriochlorophyllide a + diphosphate
Comments:
- The enzyme catalyzes the addition of a geranylgeranyl hydrophobic chain to bacteriochlorophyllide a via an ester bond with the 17-propionate residue.
- The side chain is later modified to a phytyl chain, resulting in bacteriochlorophyll a.
Class: Transferases (EC 2.-.-.-) > Transferring alkyl or aryl groups, other than methyl groups (EC 2.5.-.-) > Transferring alkyl or aryl groups, other than methyl groups (EC 2.5.1.-)
Rhea reactions: bacteriochlorophyllide a + (2E,6E,10E)-geranylgeranyl diphosphate + H(+) = geranylgeranyl-bacteriochlorophyllide a + diphosphate (RHEA:49228)
Pathways recorded on its proteins:
- Porphyrin-containing compound metabolism; bacteriochlorophyll biosynthesis (light-independent) (4)

Swiss-Prot proteins (4 in 4 organisms):
- Cereibacter sphaeroides (strain ATCC 17023 / DSM 158 / JCM 6121 / CCUG 31486 / LMG 2827 / NBRC 12203 / NCIMB 8253 / ATH 2.4.1.) (Rhodobacter sphaeroides): bchG (Q9Z5D6)
- Chlorobaculum tepidum (strain ATCC 49652 / DSM 12025 / NBRC 103806 / TLS) (Chlorobium tepidum): bchG (H2VFJ6)
- Chloroflexus aurantiacus (strain ATCC 29366 / DSM 635 / J-10-fl): bchG (P33326)
- Rhodobacter capsulatus (strain ATCC BAA-309 / NBRC 16581 / SB1003): bchG (P26170)
